Regulon: CymR regulon
Species: Bacillus halodurans C-125
Database: RegPrecise 3
Biological process: Cysteine metabolism
Effector: O-acetyl-L-serine; CysK, cysteine synthetase
Regulator family: Rrf2
Regulator locus tag: BH1259
Regulog: CymR - Bacillales
Regulator type: Transcription factor
Regulation mode: repressor
Size: 14 genes in 5 operons
Method: comparative genomics reconstruction; positions are relative to the first gene's start codon

Regulated operons:
Operon BH1485-cysH-sat-cysP
  Site: TAAATCATATCAAATTACATGGAATTA at -73 (score 5.3)
  BH1485: Hypothetical protein
  cysH (BH1486): Phosphoadenylyl-sulfate reductase (EC 1.8.4.8)
  sat (BH1487): Sulfate adenylyltransferase, dissimilatory-type (EC 2.7.7.4)
  cysP (BH1488): Sulfate permease, Pit-type
Operon cysC
  Site: TAAAACATAGTAAACAGATATGAATTT at -53 (score 5.3)
  cysC (BH1489): Adenylylsulfate kinase (EC 2.7.1.25)
Operon cysJ-yvgQ
  Site: TAAAACCAATTTGACTTATCGGAATAA at -87 (score 5.7)
  cysJ (BH0609): Sulfite reductase [NADPH] flavoprotein alpha-component (EC 1.8.1.2)
  yvgQ (BH0610): Sulfite reductase [NADPH] hemoprotein beta-component (EC 1.8.1.2)
Operon cysK
  Site: GAAAACCAATAAATTTACTTGGGATTA at -39 (score 5.2)
  cysK (BH0088): Cysteine synthase (EC 2.5.1.47)
Operon BH3125-BH3126-subI-cysT-cysW-cysA
  Sites: TAAAACCCACTTGACAGATGGGGATTA at -142 (score 4.8); TAAAACAGACTTTTCCGATCTGTTTTA at -50 (score 4.6)
  BH3125: Hypothetical protein
  BH3126: Hypothetical protein
  subI (BH3127): Sulfate ABC transporter (sulfate-binding protein)
  cysT (BH3128): Sulfate ABC transporter (permease)
  cysW (BH3129): Sulfate ABC transporter (permease)
  cysA (BH3130): Sulfate ABC transporter (ATP-binding protein)
